Causal activity model. Organism: Homo sapiens.

1. receptor ligand activity, enabled by KISS1 [PMID 11457843, PMID 18772143]
   input: KISS1R [PMID 11457843, PMID 18772143]
   occurs in: extracellular region [GO_REF:0000024]
   part of: phospholipase C-activating G protein-coupled receptor signaling pathway (part of positive regulation of gonadotropin secretion (part of positive regulation of membrane depolarization)) [PMID 11457843, PMID 18772143]
   directly positively regulates (+) step 2 (KISS1R G protein-coupled receptor activity) [PMID 11457843]
2. G protein-coupled receptor activity, enabled by KISS1R [PMID 11457843, PMID 18772143]
   input: GNAQ [PMID 11457843, PMID 18772143, PMID 39151001]
   occurs in: plasma membrane (part of hypothalamic gonadotropin-releasing hormone neuron) [PMID 18772143]
   part of: phospholipase C-activating G protein-coupled receptor signaling pathway (part of positive regulation of gonadotropin secretion (part of positive regulation of membrane depolarization)) [PMID 11457843, PMID 18772143]
   directly positively regulates (+) step 3 (GNAQ G protein activity) [PMID 18772143, PMID 39151001]
3. G protein activity, enabled by GNAQ [PMID 11024015]
   occurs in: plasma membrane (part of hypothalamic gonadotropin-releasing hormone neuron) [PMID 19001095]
   part of: phospholipase C-activating G protein-coupled receptor signaling pathway (part of positive regulation of gonadotropin secretion (part of positive regulation of membrane depolarization)) [PMID 37991948]
   indirectly positively regulates (+) step 4 (TRPC4 monoatomic cation channel activity) [PMID 34939256]
4. monoatomic cation channel activity, enabled by TRPC4 (part of cation channel complex) [PMID 39478185]
   occurs in: plasma membrane (part of hypothalamic gonadotropin-releasing hormone neuron) [PMID 16144838]
   part of: membrane depolarization [GO_REF:0000024]

Gene products: GNAQ, KISS1, KISS1R, TRPC4

Model: KISS1/KISS1R signaling pathway induces membrane depolarization in GnRH neurons and stimulate GnRH release (Human)